Organism: Homo sapiens

Regulation collected from pathway and interaction resources:
1. RBX1 (E3 ubiquitin-protein ligase RBX1) activates [this gene product] [DIP, HINT, HuRI, IntAct, Lit-BM-17, SPIKE; PMID 21765416, 11574546, 12565873, 16275327, 17132228, 18826954, 19245792, 19250909, 20353940, 24949976, 25912140, 29499133, 29958295, 35982156, 19549727, 32296183, 17439941]
2. RPS27A+UBA1 complex activates [this gene product] [SIGNOR; PMID 34199813]
3. RPS27A+UBA6 complex activates [this gene product] [SIGNOR; PMID 34199813]
4. UBA1+UBA52 complex activates [this gene product] [SIGNOR; PMID 34199813]
5. UBA1+UBB complex activates [this gene product] [SIGNOR; PMID 34199813]
6. UBA1+UBC complex activates [this gene product] [SIGNOR; PMID 34199813]
7. UBA52+UBA6 complex activates [this gene product] [SIGNOR; PMID 34199813]
8. UBA6+UBB complex activates [this gene product] [SIGNOR; PMID 34199813]
9. UBA6+UBC complex activates [this gene product] [SIGNOR; PMID 34199813]
10. Binding partners, no direction known: DCUN1D1 [BioGRID, ELM, HINT, IntAct, Lit-BM-17; PMID 21940857, 29547693, 30803229, 23201271, 18826954, 19617556, 24949976, 26906416, 28581483, 29074978, 29499133, 33945681, 33961781, 35544948, 21145461, 25349211, 25411243]; DCUN1D2 [ELM, HINT, Lit-BM-17; PMID 21940857, 23201271, 19617556, 26906416, 28581483]; DCUN1D3 [DIP, HINT; PMID 19617556, 23201271, 26906416, 28581483]; NAE1 [HINT, IntAct, Lit-BM-17, SPIKE; PMID 17220875, 17353931, 18652489, 19250909, 33857374, 33961781, 35271311, 17145710]; NEDD8 [AlzPathway, DIP, HINT, HPRD, IntAct, SPIKE; PMID 15192323, 18264111, 21765416, 10207026, 10828074, 16620772, 17220875, 17353931, 17914462, 19245792, 19713960, 24949976, 30804002, 33961781, 34642328, 35271311, 25416956, 17145710]; NPRL2 [BioGRID, SPIKE; PMID 33905671, 17145710, 17353931]; UBA3 [BioGRID, HINT, HPRD, IntAct, Lit-BM-17, SPIKE; PMID 15694336, 37651876, 10207026, 15361859, 17220875, 17353931, 18652489, 19250909, 27182664, 27348078, 29547696, 29973603, 30097011, 32145688, 33961781, 35271311, 35544948, 19549727, 17145710]

Intercellular roles and location: intracellular

Target: UBE2M
Identifier: P61081
Protein name: NEDD8-conjugating enzyme Ubc12